phosphoacetylglucosamine mutase (Phosphoacetylglucosamine mutase, PCM1, UniProt P38628)

Organism: Saccharomyces cerevisiae S288C
EC: 5.4.2.3

Function
Catalyzes the conversion of GlcNAc-6-P into GlcNAc-1-P during the synthesis of uridine diphosphate/UDP-GlcNAc, which is a biosynthetic precursor of chitin and also supplies the amino sugars for N-linked oligosaccharides of glycoproteins (PubMed:8174553). Also has phosphoglucomutase activity (PubMed:8119301).

Reactions catalysed
N-Acetyl-D-Glucosamine 6-Phosphate => N-Acetyl-glucosamine 1-phosphate